SynGO synapse annotation of Septin9
GO-CAM causal activity model. Organism: Rattus norvegicus.
Rationale: Figure 6: in biochemical fractions prepared from adult rat brains, SEPTIN9 was enriched in synaptic fractions P2, synaptosomes, synaptosomal membranes, soluble synaptosomal content and crude synaptic vesicle fraction (as compared to input material / brain tissue).. Experimental description: Results, Figure 6 legend: "Proteins in various membrane fractions prepared from adult rat brain were probed for septins with the indicated a-septin antibodies." antibody: "Most of the antibodies were generated against the variable N or C terminal regions of each septin, with the exception of the antibodies to SEPT1, SEPT7 and SEPT9, to minimize cross reactivity (Supplementary Figure 1)." the SEPTIN9 antibody used in the paper annotated here was validated using a LexA-fusion-protein (Figure 1).
Gene products: Septin9

Annotated activities:
1. activity of Septin9 [PMID 21767234]
   occurs in: presynapse [PMID 21767234]